MNXR178608: RXNQT-4240.c

Reaction: H(+) (MNXM1) + tetratriacontanal (MNXM84048) = tritriacontane (MNXM725827) + carbon monoxide(1+) (MNXM726638)
Mass and charge balanced.
Compounds:
- H(+) (MNXM1; mnx:PROTON), H, charge 1, SMILES [H+]
- tetratriacontanal (MNXM84048; metacycM:CPD-7887), C34H68O, charge 0, SMILES CCCCCCCCCCCCCCCCCCCCCCCCCCCCCCCCCC=O
- tritriacontane (MNXM725827; chebi:9751), C33H68, charge 0, SMILES CCCCCCCCCCCCCCCCCCCCCCCCCCCCCCCCC
- carbon monoxide(1+) (MNXM726638; chebi:58072), CHO, charge 1, SMILES [H]C#[O+]

The same reaction in each source database:
- ModelSEED rxn28935 (RXNQT-4240.c): H+ + tetratriacontanal = CO + Tritriacontane
